One subsystem of Published model iMO1056, a genome-scale metabolic model of Pseudomonas aeruginosa PAO1: 2 reactions and 6 genes.
The model file names no subsystems; reactions are grouped by the subsystem or pathway that their identifiers have in BiGG, VMH, KEGG or MetaCyc, so a group may be only a fragment of its pathway.

- L-Glutamate 1-semialdehyde => 5-Amino-4-oxopentanoate in the cytosol. glutamate-1-semialdehyde aminotransferase, encoded by (PA4088 or PA5523) or hemL [PA3977].
- 2 H+ + NADH + O2 + Precorrin 3 A <=> H2O + NAD+ + Precorrin 3B in the cytosol. precorrin-3B synthase, encoded by cysI [PA1838] or PA2906 or PA4130.

Genes: PA4088, PA5523, hemL, cysI, PA2906, PA4130

Subsystem: Heme synthesis